Simplified schematic diagram of biosynthetic pathways of azaphilone pigments
Microbial Pigments: Major Groups and Industrial Applications. João Vitor de Oliveira Barreto, et al. Microorganisms. 2023 Dec;11(12). PMC10745774, F14

Simplified schematic diagram of biosynthetic pathways of azaphilone pigments. (Based on [119,122])
